Organism: Saccharomyces cerevisiae S288C

Components:
1. tetra-mu3-sulfido-tetrairon (CHEBI:49883)
2. DPH2 (2-(3-amino-3-carboxypropyl)histidine synthase subunit 2, UniProt P32461)
3. DPH1 (2-(3-amino-3-carboxypropyl)histidine synthase subunit 1, UniProt P40487)

Comment: PSI-XML 2.5 interaction id 4416
EC: 2.5.1.108
Rhea reactions: RHEA:36783
Evidence: biological system reconstruction evidence based on inference from background scientific knowledge used in manual assertion (ECO:0005547)
References: PMID 34154323, PMID 31463593

Complex: 2-(3-amino-3-carboxypropyl)histidine synthase complex
Complex Portal accession: CPX-2581
Also called: Diphthamide biosynthesis complex

Essential for the first step of biosynthesis of diphthamide, a unique post-translationally modified histidine residue on EEF2 (P32324), a GTPase that is essential in the elongation step of translation. The complex catalyzes the addition of an aminocarboxypropyl (ACP) group to a specific histidine residue in EEF2 using S-adenosylmethionine as a substrate. A small iron-containing protein DPH3 (Q3E840) donates one Fe atom to convert the [3Fe-4S] cluster in DPH1-DPH2 to a functional [4Fe-4S] cluster during the radical-SAM enzyme catalytic cycle. the [4Fe-4S]2+ cluster in DPH1-DPH2 is reduced to [4Fe-4S]+ using dithionite as the reductant. The [4Fe-4S]+ cluster donates two electrons to SAM, cleaving it, forming an organometallic complex and releasing methylthioadenosine.The organometallic intermediate serves as a stabilized ACP radical and reacts with EEF2 to form an intermediate which is converted to the ACP-modified EEF2 product after loss of a hydrogen atom

Gene Ontology: 2-(3-amino-3-carboxypropyl)histidine synthase activity (GO:0090560); peptidyl-diphthamide biosynthetic process from peptidyl-histidine (GO:0017183); catalytic complex (GO:1902494)